Reaction: ubiquinones (CHEBI:16389) + water (CHEBI:15377) + pyruvate (CHEBI:15361) => carbon dioxide (CHEBI:16526) + ubiquinol (CHEBI:17976) + acetate (CHEBI:30089)

Catalytic residues:
- Gln113 (Gln113 in PDB 3ey9 chain B, CATH 3.40.50.970): hydrogen bond acceptor, promote heterolysis
- Val380 (Val380 in PDB 3ey9 chain A, CATH 3.40.50.970): electrostatic destabiliser, promote heterolysis, radical stabiliser, steric role, van der waals interaction
- Phe465 (Phe465 in PDB 3ey9 chain A, CATH 3.40.50.970): electrostatic destabiliser, polar/non-polar interaction, promote heterolysis, radical stabiliser, steric role
- Glu50 (Glu50 in PDB 3ey9 chain B, CATH 3.40.50.970): activator, hydrogen bond acceptor, hydrogen bond donor, increase acidity, promote heterolysis, proton acceptor, proton donor
- Phe112 (Phe112 in PDB 3ey9 chain B, CATH 3.40.50.970): electrostatic destabiliser, polar/non-polar interaction, promote heterolysis, radical stabiliser

Mechanism proposal 1 (rating 3 of 3): Glu50' deprotonates the thiamine diphosphate cofactor at the N1 position. This initiates double bond rearrangement which results in the deprotonation of the N=CH-S group. This activates the cofactor towards electrophilic attack. The carbanion of thiamine diphosphate initiates a nucleophilic attack on the carbonyl carbon of pyruvate in an addition reaction. The conjugated double bond system of the cofactor undergoes rearrangement which results in the deprotonation of Glu50'. The covalently bound pyruvate undergoes decarboxylation. A single electron is transferred from the high energy thamine diphosphate enamine intermediate to the FAD cofactor. This results in bond order rearrangement and deprotonation of the alcohol group present on the intermediate. Tautomerisation of the radical intermediate occurs. The thiamine ring nitrogen acts as an electron sink in the formation of a second radical tautomer. Water acts as a nucleophile towards the neutral radical thiamine diphosphate-pyruvate adduct. The hydrolysis product delivers a second reducing equivalent to the FAD cofactor. The tetrahedral intermediate collapses, eliminating acetate and regenerating the carbanionic form of thiamine diphosphate. The thiamine diphosphate cofactor is regenerated on deprotonation of the pyruvate product. Ubiquinone receives one reducing equivalent from the reduced FAD cofactor. The second reducing equivalent is transferred to the bound ubiquinone. This forms the electron transport agent ubiquinol and regenerates the FAD cofactor.
Step 1. Glu50' deprotonates the thiamine diphosphate cofactor at the N1 position. This initiates double bond rearrangement which results in the deprotonation of the N=CH-S group. This activates the cofactor towards electrophilic attack.
Step 2. The thiamine diphosphate cofactor maintains the canonical V conformation [PMID:18988747]. The carbanion of thiamine diphosphate initiates a nucleophilic attack on the carbonyl carbon of pyruvate in an addition reaction. The conjugated double bond system of the cofactor undergoes rearrangement which results in the deprotonation of Glu50'.
Step 3. The covalently bound pyruvate undergoes decarboxylation. The interactions between the thiamine diphosphate-pyruvate adduct and surrounding residues direct a reactive conformation which lowers the reaction barrier towards decarboxylation [PMID:18988747, PMID:11104678]. This step is not thought to be rate determining [PMID:19476487].
Step 4. A single electron is transferred from the high energy thamine diphosphate enamine intermediate to the FAD cofactor. This results in bond order rearrangement and deprotonation of the alcohol group present on the intermediate.
Step 5. Tautomerisation of the radical intermediate occurs. The product of the rearrangement is required in the next reaction step [PMID:19476487].
Step 6. The thiamine ring nitrogen acts as an electron sink in the formation of a second radical tautomer.
Step 7. Water acts as a nucleophile towards the neutral radical thiamine diphosphate-pyruvate adduct.
Step 8. The hydrolysis product delivers a second reducing equivalent to the FAD cofactor.
Step 9. The tetrahedral intermediate collapses, eliminating acetate and regenerating the carbanionic form of thiamine diphosphate.
Step 10. The thiamine diphosphate cofactor is regenerated on deprotonation of the pyruvate product.
Step 11. The reduction of FAD initiates a conformational rearrangement of the C terminus. This results in the exposure of a high lipid affinity binding site.Pyruvate oxidase from E. coli does not use molecular oxygen as a final electron acceptor, unlike its Lactobacillus plantarum analogue [PMID:18988747, PMID:11104678]. Once pyruvate has adhered to a biological membrane, the prior structural rearrangement now allows two electrons to be shuttled from reduced flavin to the membrane bound ubiquinone electron carrier [PMID:18988747]. Ubiquinone receives one reducing equivalent from the reduced FAD cofactor.
Step 12. The second reducing equivalent is transferred to the bound ubiquinone. This forms the electron transport agent ubiquinol and regenerates the FAD cofactor. Ubiquinol acts as a mobile electron carrier in the electron transport chain [PMID:18988747].
Chemical components: bimolecular nucleophilic addition, native state of cofactor regenerated, intermediate terminated, inferred reaction step, overall product formed, native state of enzyme regenerated, rate-determining step, unimolecular elimination by the conjugate base, tautomerisation (not keto-enol), intermediate collapse, electron transfer, redox reaction, cofactor used, decarboxylation, overall reactant used, intermediate formation, proton transfer, intramolecular elimination
References: (PMID:18988747); (PMID:19476487); (PMID:11104678); (PMID:9582325)

The enzyme is pyruvate dehydrogenase (cytochrome) (EC 1.2.5.1), M-CSA entry 275. Reference protein: poxB (P07003) of Escherichia coli (strain K12).
Catalyses the formation of acetate and carbon dioxide from pyruvate with the concomittant reduction of ubiquinone. This protein requires thiamine phosphate and FAD for activity. The bacterial enzyme is located on the inner surface of the cytoplasmic membrane and coupled to the respiratory chain via ubiquinone. It does not accept menaquinone as an acceptor. In Escherichia coli this is the primary complex responsible for aerobic growth, pyruvate oxidase (MACiE:274) acts as a backup system.
